mediator of RNA polymerase II transcription subunit 19, fungi type
KEGG ortholog K15138
Symbol: ROX3, MED19

Functional classification:
* KEGG Orthology (KO) > Brite Hierarchies > Protein families: genetic information processing > Transcription machinery
* Transcription machinery > Eukaryotic type > RNA polymerase II system > Mediator complex > Head

Genes in model organisms:
* Saccharomyces cerevisiae (budding yeast): ROX3
* Schizosaccharomyces pombe (fission yeast): rox3

References:
* Baidoobonso SM et al. Med19(Rox3) regulates Intermodule interactions in the Saccharomyces cerevisiae mediator complex. J Biol Chem 282:5551-9 (2007) doi:10.1074/jbc.M609484200
